An enzyme

Name of this enzyme: Transferred to 1.14.14.83
EC 1.14.13.152
Class: Oxidoreductases > Acting on paired donors, with incorporation or reduction of molecular oxygen > With NADH or NADPH as one donor, and incorporation of one atom of oxygen into the other donor

Comment
Transferred entry: geraniol 8-hydroxylase. Now EC 1.14.14.83, geraniol 8-hydroxylase

History
EC 1.14.13.152 created 2012, deleted 2018
